# Z line
Organism: Homo sapiens
Source: UniProt location, location

Members (45):
- ACTN1, ACTN2, ANK2, ASB2, CEFIP, CSRP3, DES, DNAJB4, DNAJB6, FBP2, FBXL22, FBXO22, FHL2, FLNB, FLNC, FRG1, GGPS1, GLRX3, IGFN1, KCNN1, KCNN2, KCNN3, KY, LDB3, MYOT, MYOZ2, MYOZ3, MYPN, MYZAP, NEXN, OBSCN, PALLD, PARVA, PARVB, PDLIM1, PDLIM3, PPP3CA, RTN2, SLMAP, SMN1, SYNE2, SYNPO2, TRIM54, TRIM63, UNC45B